sodium bichromate
Daphnia magna, Comparative Toxicogenomics Database, MeSH C016104

Interactions in context:
- [Benzo(a)pyrene co-treated with sodium bichromate] results in increased expression of ACBD5A mRNA (PMID 21632023)
- [Benzo(a)pyrene co-treated with sodium bichromate] results in decreased expression of ADH5 mRNA (PMID 21632023)
- [Benzo(a)pyrene co-treated with sodium bichromate] affects the expression of AMY mRNA (PMID 21632023)
- [Benzo(a)pyrene co-treated with sodium bichromate] results in decreased expression of ARF1 mRNA (PMID 21632023)
- [Benzo(a)pyrene co-treated with sodium bichromate] results in increased expression of ARL5A mRNA (PMID 21632023)
- [Benzo(a)pyrene co-treated with sodium bichromate] results in decreased expression of CBPA1 mRNA (PMID 21632023)
- [Benzo(a)pyrene co-treated with sodium bichromate] results in increased expression of CCNB mRNA (PMID 21632023)
- [Benzo(a)pyrene co-treated with sodium bichromate] results in decreased expression of CDASE mRNA (PMID 21632023)
- [Benzo(a)pyrene co-treated with sodium bichromate] results in increased expression of CDC-48.2 mRNA (PMID 21632023)
- [Benzo(a)pyrene co-treated with sodium bichromate] results in increased expression of CFD mRNA (PMID 21632023)
- [Benzo(a)pyrene co-treated with sodium bichromate] results in increased expression of CHMP2B mRNA (PMID 21632023)
- [Benzo(a)pyrene co-treated with sodium bichromate] results in increased expression of CHT10 mRNA (PMID 21632023)
- [Benzo(a)pyrene co-treated with sodium bichromate] results in decreased expression of CLCA1 mRNA (PMID 21632023)
- [Benzo(a)pyrene co-treated with sodium bichromate] results in decreased expression of CLEC-6 mRNA (PMID 21632023)
- [Benzo(a)pyrene co-treated with sodium bichromate] results in decreased expression of CTSD mRNA (PMID 21632023)
- [Benzo(a)pyrene co-treated with sodium bichromate] results in decreased expression of DYL mRNA (PMID 21632023)
- [Benzo(a)pyrene co-treated with sodium bichromate] results in decreased expression of EEF1G mRNA (PMID 21632023)
- [Benzo(a)pyrene co-treated with sodium bichromate] results in decreased expression of FTCD mRNA (PMID 21632023)
- [Benzo(a)pyrene co-treated with sodium bichromate] results in decreased expression of GNBP2 mRNA (PMID 21632023)
- [Benzo(a)pyrene co-treated with sodium bichromate] results in increased expression of GPX3 mRNA (PMID 21632023)
- [Benzo(a)pyrene co-treated with sodium bichromate] results in increased expression of GSTE5 mRNA (PMID 21632023)
- [Benzo(a)pyrene co-treated with sodium bichromate] results in increased expression of HEBP2 mRNA (PMID 21632023)
- [Benzo(a)pyrene co-treated with sodium bichromate] results in decreased expression of HECA mRNA (PMID 21632023)
- [Benzo(a)pyrene co-treated with sodium bichromate] results in increased expression of HERPUD1 mRNA (PMID 21632023)
- [Benzo(a)pyrene co-treated with sodium bichromate] results in decreased expression of HGD mRNA (PMID 21632023)
- [Benzo(a)pyrene co-treated with sodium bichromate] results in increased expression of KMO mRNA (PMID 21632023)
- [Benzo(a)pyrene co-treated with sodium bichromate] results in decreased expression of LBFABP mRNA (PMID 21632023)
- [Benzo(a)pyrene co-treated with sodium bichromate] results in decreased expression of LCT mRNA (PMID 21632023)
- [Benzo(a)pyrene co-treated with sodium bichromate] results in decreased expression of LYZ mRNA (PMID 21632023)
- [Benzo(a)pyrene co-treated with sodium bichromate] results in increased expression of LYZ mRNA (PMID 21632023)
- [Benzo(a)pyrene co-treated with sodium bichromate] results in increased expression of MAEL mRNA (PMID 21632023)
- [Benzo(a)pyrene co-treated with sodium bichromate] results in increased expression of MCEE mRNA (PMID 21632023)
- [Benzo(a)pyrene co-treated with sodium bichromate] results in decreased expression of MGST1 mRNA (PMID 21632023)
- [Benzo(a)pyrene co-treated with sodium bichromate] results in increased expression of MT3 mRNA (PMID 21632023)
- [Benzo(a)pyrene co-treated with sodium bichromate] results in decreased expression of NAS-12 mRNA (PMID 21632023)
- [Benzo(a)pyrene co-treated with sodium bichromate] results in decreased expression of PDI mRNA (PMID 21632023)
- [Benzo(a)pyrene co-treated with sodium bichromate] results in decreased expression of PDIA3 mRNA (PMID 21632023)
- [Benzo(a)pyrene co-treated with sodium bichromate] results in increased expression of PNPLA8 mRNA (PMID 21632023)
- [Benzo(a)pyrene co-treated with sodium bichromate] results in increased expression of RAB39 mRNA (PMID 21632023)
- [Benzo(a)pyrene co-treated with sodium bichromate] results in decreased expression of RPN2 mRNA (PMID 21632023)
- [Benzo(a)pyrene co-treated with sodium bichromate] results in decreased expression of SERPINB10 mRNA (PMID 21632023)
- [Benzo(a)pyrene co-treated with sodium bichromate] results in increased expression of SGPL1 mRNA (PMID 21632023)
- [Benzo(a)pyrene co-treated with sodium bichromate] results in increased expression of SLMO mRNA (PMID 21632023)
- [Benzo(a)pyrene co-treated with sodium bichromate] results in decreased expression of SMOX mRNA (PMID 21632023)
- [Benzo(a)pyrene co-treated with sodium bichromate] results in increased expression of SPG7 mRNA (PMID 21632023)
- [Benzo(a)pyrene co-treated with sodium bichromate] results in increased expression of SQSTM1 mRNA (PMID 21632023)
- [Benzo(a)pyrene co-treated with sodium bichromate] results in increased expression of SURF1 mRNA (PMID 21632023)
- [Benzo(a)pyrene co-treated with sodium bichromate] results in decreased expression of TREH mRNA (PMID 21632023)
- [Benzo(a)pyrene co-treated with sodium bichromate] results in decreased expression of UBR5 mRNA (PMID 21632023)
- [Benzo(a)pyrene co-treated with sodium bichromate] results in decreased expression of VCL mRNA (PMID 21632023)
- [Benzo(a)pyrene co-treated with sodium bichromate] results in decreased expression of VMO1 mRNA (PMID 21632023)
